Reactions and enzymes of one metabolic pathway
-  (EC 2.3.1): S-adenosyl-L-methionine + acetyl-CoA + malonyl-CoA + NADPH + H+ + soluble [acyl-carrier protein] = 4,6-dimethyl-3-oxooctanoyl-[acp] + NADP+ + coenzyme A + S-adenosyl-L-homocysteine + H2O + CO2
   note: natural substrates, generic, protein
   ids: MetaCyc RXN-15917
-  (EC 2.3.1): S-adenosyl-L-methionine + acetyl-CoA + malonyl-CoA + NADH + H+ + soluble [acyl-carrier protein] = 4,6-dimethyl-3-oxooctanoyl-[acp] + NAD+ + coenzyme A + S-adenosyl-L-homocysteine + H2O + CO2
   note: natural substrates, generic, protein
   ids: MetaCyc RXN-15917_WOP
-  (EC 6.3.2): 4,6-dimethyl-3-oxooctanoyl-[acp] + L-tyrosine + ATP = preaspyridone A + AMP + diphosphate + soluble [acyl-carrier protein] + H+
   note: natural substrates, generic, protein
   ids: MetaCyc RXN-15918
-  (EC 1.14.19): preaspyridone A + dioxygen + reduced [NADPH-hemoprotein reductase] = aspyridone A + oxidized [NADPH-hemoprotein reductase] + H2O
   note: natural substrates, generic, protein
   ids: MetaCyc RXN-15919
-  (EC 1.14.13): preaspyridone A + reduced [NADPH-hemoprotein reductase] + dioxygen = 14-hydroxypreaspyridone A + oxidized [NADPH-hemoprotein reductase] + H2O
   note: natural substrates, generic, protein
   ids: MetaCyc RXN-15922
Gene names in square brackets are Swiss-Prot proteins with that EC number.

Pathway: aspyridone A biosynthesis (MetaCyc pathway; reactions matched in BKMS-react)